Foxa1: innate immunity interactions
Curated in InnateDB. Organism: Mus musculus.

Foxa1 physically associates with Aacs promoter (physical association; Aacs DNA). chromatin immunoprecipitation assay, hepatoma cell line, PMID 14521963
Foxa1 physically associates with Acsl3 promoter (physical association; Acsl3 DNA). chromatin immunoprecipitation assay, hepatoma cell line, PMID 14521963
Foxa1 physically associates with Acsl5 promoter (physical association; Acsl5 DNA). chromatin immunoprecipitation assay, hepatoma cell line, PMID 14521963
Foxa1 physically associates with Afp promoter (physical association; Afp DNA). chromatin immunoprecipitation assay, hepatoma cell line, PMID 14521963
Foxa1 physically associates with Alb promoter (physical association; Alb DNA). chromatin immunoprecipitation assay, hepatoma cell line, PMID 14521963
Foxa1 physically associates with Apoc1 promoter (physical association; Apoc1 DNA). chromatin immunoprecipitation assay, hepatoma cell line, PMID 14521963
Foxa1 physically associates with Cdipt promoter (physical association; Cdipt DNA). chromatin immunoprecipitation assay, hepatoma cell line, PMID 14521963
Foxa1 physically associates with Cdkn1a promoter (physical association; Cdkn1a DNA). chromatin immunoprecipitation assay, hepatoma cell line, PMID 14521963
Foxa1 physically associates with Cyr61 promoter (physical association; Cyr61 DNA). chromatin immunoprecipitation assay, hepatoma cell line, PMID 14521963
Foxa1 physically associates with Fabp6 promoter (physical association; Fabp6 DNA). chromatin immunoprecipitation assay, hepatoma cell line, PMID 14521963
Foxa1 physically associates with Gaa promoter (physical association; Gaa DNA). chromatin immunoprecipitation assay, hepatoma cell line, PMID 14521963
Foxa1 physically associates with Galk1 promoter (physical association; Galk1 DNA). chromatin immunoprecipitation assay, hepatoma cell line, PMID 14521963
Foxa1 physically associates with Gys1 promoter (physical association; Gys1 DNA). chromatin immunoprecipitation assay, hepatoma cell line, PMID 14521963
Foxa1 physically associates with Igfbp1 promoter (physical association; Igfbp1 DNA). chromatin immunoprecipitation assay, hepatoma cell line, PMID 14521963
Foxa1 physically associates with Pck2 promoter (physical association; Pck2 DNA). chromatin immunoprecipitation assay, hepatoma cell line, PMID 14521963
Foxa1 physically associates with Pfkl promoter (physical association; Pfkl DNA). chromatin immunoprecipitation assay, hepatoma cell line, PMID 14521963
Foxa1 physically associates with Pisd promoter (physical association; Pisd DNA). chromatin immunoprecipitation assay, hepatoma cell line, PMID 14521963
Foxa1 physically associates with Pla2g1b promoter (physical association; Pla2g1b DNA). chromatin immunoprecipitation assay, hepatoma cell line, PMID 14521963
Foxa1 physically associates with Plin2 promoter (physical association; Plin2 DNA). chromatin immunoprecipitation assay, hepatoma cell line, PMID 14521963
Foxa1 physically associates with Sgpl1 promoter (physical association; Sgpl1 DNA). chromatin immunoprecipitation assay, hepatoma cell line, PMID 14521963
Foxa1 physically associates with Siae promoter (physical association; Siae DNA). chromatin immunoprecipitation assay, hepatoma cell line, PMID 14521963
Foxa1 physically associates with Ttr promoter (physical association; Ttr DNA). chromatin immunoprecipitation assay, hepatoma cell line, PMID 14521963
Nfatc3 transcriptiaonlly up-regulates Foxa1 (transcriptional regulation). electrophoretic mobility supershift assay, epithelial cell of lung, lung, PMID 16998587